Organism: Homo sapiens

Complexes listed under this subunit:
- [this subunit] x2 [PDB; PDB:3o5z]
- Phosphatidylinositol 3-kinase complex class IA, p110delta/p85beta: PIK3CD, [this subunit] [ComplexPortal, KEGG-MEDICUS; PMID 24587488, 14755292, 20379207]
- Phosphatidylinositol 3-kinase complex class IA, p110beta/p85beta: [this subunit], PIK3CB [ComplexPortal, KEGG-MEDICUS; PMID 24587488, 26140278, 14755292, 20379207]
- Phosphatidylinositol 3-kinase complex class IA, p110alpha/p85beta: [this subunit], PIK3CA [ComplexPortal, KEGG-MEDICUS; PMID 24587488, 14755292, 20379207, 22402981]

Subunit: PIK3R2